TECPR2 mutation
KEGG variant 9895v1, Homo sapiens
Type: Loss of function
Gene: TECPR2  tectonin beta-propeller repeat-containing protein 2 isoform 1

Variations
mutations; OmimVar: 615000

Networks
Autophagy (nt06532)

Diseases
Hereditary sensory and autonomic neuropathy (H00265)

References
Haidar M and Timmerman V. Autophagy as an Emerging Common Pathomechanism in Inherited Peripheral Neuropathies. Front Mol Neurosci 10:143 (2017) doi:10.3389/fnmol.2017.00143
